A compound

[Properties]
* Formula: C26H40O3
* Exact mass: 400.2977
* Mol weight: 400.59

[Classification]
* Lipids > ST  Sterol lipids > ST02 Steroids > ST0202 C19 steroids (androgens) and derivatives

Name of this compound: Testosterone enanthate
KEGG compound C08157

[Comment]
* Same as: D00958

[Cross-references]
* CAS: 315-37-7
* PubChem: 10357
* LIPIDMAPS: LMST02020075
* NIKKAJI: J5.664B
